Curated chemical-gene interactions, Comparative Toxicogenomics Database
Organism: Rattus norvegicus

Effects on cell and tissue processes:
- the compound inhibits the reaction [NADP results in increased oxidative demethylation], in Liver, Microsomes (PMID 8498088)
- the compound inhibits the reaction [[NADP results in increased oxidative demethylation] which results in decreased methylation of tangeretin], in Liver, Microsomes (PMID 8498088)
- the compound inhibits the reaction [[NADP results in increased oxidative demethylation] which results in increased chemical synthesis of Formaldehyde], in Liver, Microsomes (PMID 8498088)

Compound: aminobenzothiazole compound (MeSH C523775)
